Ssb (MGI:MGI:98423)
Organism: Mus musculus
Type: Gene Ontology causal activity model

Annotated activities:
- Ssb has RNA binding [PMID 17971306]
Other statements:
- Ssb (located in nucleus (part of embryo)) [PMID 16449655]
- Ssb (located in nucleus) [PMID 11817591]